Organism: Staphylococcus epidermidis (strain ATCC 35984 / DSM 28319 / BCRC 17069 / CCUG 31568 / BM 3577 / RP62A)

Sub-pathway: 7,8-dihydroneopterin triphosphate from GTP
Step 1 of 1: GTP cyclohydrolase FolE2, gene folE2 (SERP0212), UniProt Q5HRI1, EC 3.5.4.16
  GTP + H2O = 7,8-dihydroneopterin 3'-triphosphate + formate + H(+) [RHEA:17473]
  Evidence for the pathway: by sequence model

Pathway: 7,8-dihydroneopterin triphosphate biosynthesis (cofactor biosynthesis) in Staphylococcus epidermidis (strain ATCC 35984 / DSM 28319 / BCRC 17069 / CCUG 31568 / BM 3577 / RP62A).
